MNXR155789: Dihydroceramide desaturase(plasmodiumfalciparum)

Reaction: N-(tetracosanoyl)-sphing-4-enine + NADPH = N-(tetracosanoyl)-sphinganine + NADP(+)
Not balanced or not checked.
Compounds:
- N-(tetracosanoyl)-sphing-4-enine (MNXM1092734; biggM:crm_pf_18_1_24_0)
- NADPH (MNXM738702; chebi:57783), C21H26N7O17P3, charge -4, SMILES NC(=O)C1=CN([C@@H]2O[C@H](COP(=O)([O-])OP(=O)([O-])OC[C@H]3O[C@@H](N4C=NC5=C4N=CN=C5N)[C@H](OP(=O)([O-])[O-])[C@@H]3O)[C@@H](O)[C@H]2O)C=CC1
- N-(tetracosanoyl)-sphinganine (MNXM1092866; biggM:dhcrm_pf_18_0_24_0)
- NADP(+) (MNXM5; chebi:58349), C21H25N7O17P3, charge -3, SMILES NC(=O)C1=CC=C[N+]([C@@H]2O[C@H](COP(=O)([O-])OP(=O)([O-])OC[C@H]3O[C@@H](N4C=NC5=C4N=CN=C5N)[C@H](OP(=O)([O-])[O-])[C@@H]3O)[C@@H](O)[C@H]2O)=C1

The same reaction in each source database:
- BiGG DHCRD1pf_18_0_24_0 (Dihydroceramide desaturase(plasmodiumfalciparum)): H+ + Nicotinamide adenine dinucleotide phosphate - reduced + N-(tetracosanoyl)-sphing-4-enine = Nicotinamide adenine dinucleotide phosphate + N-(tetracosanoyl)-sphinganine
